Module: Proline metabolism
KEGG module M00972
Class: Pathway modules > Amino acid metabolism > Arginine and proline metabolism

Reaction steps
(1) L-Ornithine => L-Glutamate 5-semialdehyde. L-Ornithine + 2-Oxoglutarate <=> L-Glutamate 5-semialdehyde + L-Glutamate (R00667, EC 2.6.1.13); catalysed by ornithine--oxo-acid transaminase (rocD, OAT, K00819). Genes: human OAT; budding yeast CAR2; Arabidopsis DELTA-OAT.
(2) L-Glutamate 5-semialdehyde => (S)-1-Pyrroline-5-carboxylate. L-Glutamate 5-semialdehyde <=> (S)-1-Pyrroline-5-carboxylate + H2O (R03314).
(3) (S)-1-Pyrroline-5-carboxylate => L-Proline. L-Proline + NAD+ <=> (S)-1-Pyrroline-5-carboxylate + NADH + H+ (R01248, EC 1.5.1.2); catalysed by pyrroline-5-carboxylate reductase (proC, K00286). Genes: human PYCR2, PYCR1, PYCR3; budding yeast PRO3; Arabidopsis P5CR; E. coli proC. Alternatively: L-Proline + NADP+ <=> (S)-1-Pyrroline-5-carboxylate + NADPH + H+ (R01251, EC 1.5.1.2); catalysed by pyrroline-5-carboxylate reductase (proC, K00286). Genes: human PYCR2, PYCR1, PYCR3; budding yeast PRO3; Arabidopsis P5CR; E. coli proC.
(4) L-Proline => (S)-1-Pyrroline-5-carboxylate. L-Proline + Quinone <=> (S)-1-Pyrroline-5-carboxylate + Hydroquinone (R01253, EC 1.5.5.2); catalysed by proline dehydrogenase (PRODH, fadM, K00318). Genes: human PRODH; budding yeast PUT1; Arabidopsis ERD5, AT5G38710.

Required orthologs, block by block
(1) ornithine--oxo-acid transaminase (rocD, OAT, K00819)
(2) pyrroline-5-carboxylate reductase (proC, K00286)
(3) proline dehydrogenase (PRODH, fadM, K00318)

Logical definition
K00819 K00286 K00318

Organisms with the complete set
* 2696 genomes: Bacteria 1659, Animals 743, Plants 166, Fungi 111, Protists 17
* Including Homo sapiens (human), Mus musculus (house mouse), Drosophila melanogaster (fruit fly), Caenorhabditis elegans (nematode), Saccharomyces cerevisiae (budding yeast), Arabidopsis thaliana (thale cress), Bacillus subtilis subsp. subtilis 168

Pathways
* Arginine and proline metabolism (map00330)
* Metabolic pathways (map01100)

References
* Mitsubuchi H et al. Inborn errors of proline metabolism. J Nutr 138:2016S-2020S (2008) doi:10.1093/jn/138.10.2016S
* Zhang L and Becker DF. Connecting proline metabolism and signaling pathways in plant senescence. Front Plant Sci 6:552 (2015) doi:10.3389/fpls.2015.00552
